MNXR179904: R_Carbohydrate_synthesis_c

Reaction: 86 UDP-alpha-D-galacturonate + 146 sucrose + 278 alpha-D-glucose + 67 D-ribose + 55 D-galactose + 111 D-fructose + 55 D-mannose + 2330 hemicellulose = 1000 a carbohydrate
Not balanced or not checked.

The same reaction in each source database:
- ModelSEED rxn31587 (R_Carbohydrate_synthesis_c): 0.146 Sucrose + 0.111 D-Fructose + 0.067 D-Ribose + 0.055 Galactose + 0.055 D-Mannose + 0.086 UDPgalacturonate + 0.278 alpha-D-Glucose + 2.33 Hemicellulose = Carbohydrates
